sodium arsenite (part 23 of 66)
Homo sapiens, Comparative Toxicogenomics Database, MeSH C017947

- sodium arsenite results in decreased expression of and results in decreased activity of GJA1 protein (PMID 35750204)
- sodium arsenite results in decreased expression of and affects the splicing of GJB5 mRNA (PMID 25879800)
- [[sodium arsenite results in increased abundance of Arsenic] co-treated with [manganese chloride results in increased abundance of Manganese]] results in increased expression of GLA mRNA (PMID 39836092)
- [sodium arsenite results in increased abundance of Arsenic] which results in increased expression of GLA mRNA (PMID 39836092)
- [sodium arsenite co-treated with Cadmium Chloride co-treated with chromic oxide co-treated with chromous chloride co-treated with lead acetate] results in decreased expression of GLI1 mRNA (PMID 12634122)
- [sodium arsenite results in increased abundance of Arsenic] which results in increased expression of GLI2 mRNA (PMID 39836092)
- [[sodium arsenite results in increased abundance of Arsenic] co-treated with [manganese chloride results in increased abundance of Manganese]] results in decreased expression of GLI3 mRNA (PMID 39836092)
- [sodium arsenite results in increased abundance of Arsenic] which results in decreased expression of GLI3 mRNA (PMID 39836092)
- [[sodium arsenite results in increased abundance of Arsenic] co-treated with [manganese chloride results in increased abundance of Manganese]] results in increased expression of GLIPR1 mRNA (PMID 39836092)
- [sodium arsenite results in increased abundance of Arsenic] which results in increased expression of GLIPR1 mRNA (PMID 39836092)
- [[sodium arsenite results in increased abundance of Arsenic] co-treated with [manganese chloride results in increased abundance of Manganese]] results in decreased expression of GLIPR2 mRNA (PMID 39836092)
- [sodium arsenite results in increased abundance of Arsenic] which results in decreased expression of GLIPR2 mRNA (PMID 39836092)
- [sodium arsenite results in increased abundance of Arsenic] which results in increased expression of GLIS2 mRNA (PMID 39836092)
- protocatechualdehyde inhibits the reaction [sodium arsenite results in increased activity of GLO1 protein] (PMID 29732668)
- [sodium arsenite results in increased abundance of arsenite] which results in increased expression of GLRX mRNA (PMID 32076005)
- [sodium arsenite results in increased abundance of Arsenic] which results in increased expression of GLS mRNA (PMID 39836092)
- [[sodium arsenite results in increased abundance of Arsenic] co-treated with [manganese chloride results in increased abundance of Manganese]] results in decreased expression of GLT8D1 mRNA (PMID 39836092)
- [sodium arsenite results in increased abundance of Arsenic] which results in decreased expression of GLT8D1 mRNA (PMID 39836092)
- [[sodium arsenite results in increased abundance of Arsenic] co-treated with [manganese chloride results in increased abundance of Manganese]] results in increased expression of GLUD2 mRNA (PMID 39836092)
- [sodium arsenite results in increased abundance of Arsenic] which results in increased expression of GLUD2 mRNA (PMID 39836092)
- [sodium arsenite results in increased abundance of Arsenic] which results in increased expression of GLUL mRNA (PMID 39836092)
- [sodium arsenite results in increased abundance of Arsenic] which results in increased expression of GLYR1 mRNA (PMID 39836092)
- [[sodium arsenite results in increased abundance of Arsenic] co-treated with [manganese chloride results in increased abundance of Manganese]] results in decreased expression of GMEB1 mRNA (PMID 39836092)
- [sodium arsenite results in increased abundance of Arsenic] which results in decreased expression of GMEB1 mRNA (PMID 39836092)
- [[sodium arsenite results in increased abundance of Arsenic] co-treated with [manganese chloride results in increased abundance of Manganese]] results in increased expression of GMPPA mRNA (PMID 39836092)
- [sodium arsenite results in increased abundance of Arsenic] which results in increased expression of GMPPA mRNA (PMID 39836092)
- [sodium arsenite results in increased abundance of Arsenic] which results in increased expression of GNA11 mRNA (PMID 39836092)
- [sodium arsenite co-treated with Tretinoin] results in increased expression of GNAI1 protein (PMID 39571964)
- sodium arsenite results in decreased expression of and affects the splicing of GNAT3 mRNA (PMID 25879800)
- [[sodium arsenite results in increased abundance of Arsenic] co-treated with [manganese chloride results in increased abundance of Manganese]] results in decreased expression of GNAZ mRNA (PMID 39836092)
- [sodium arsenite results in increased abundance of Arsenic] which results in decreased expression of GNAZ mRNA (PMID 39836092)
- [sodium arsenite results in increased abundance of Arsenic] which results in increased expression of GNB5 mRNA (PMID 39836092)
- [sodium arsenite results in increased abundance of Arsenic] which results in increased expression of GNG12 mRNA (PMID 39836092)
- [[sodium arsenite results in increased abundance of Arsenic] co-treated with [manganese chloride results in increased abundance of Manganese]] results in decreased expression of GNG7 mRNA (PMID 39836092)
- [sodium arsenite co-treated with Tretinoin] results in decreased expression of GNG8 protein (PMID 39571964)
- [[sodium arsenite results in increased abundance of Arsenic] co-treated with [manganese chloride results in increased abundance of Manganese]] results in increased expression of GNL2 mRNA (PMID 39836092)
- [sodium arsenite results in increased abundance of Arsenic] which results in increased expression of GNL2 mRNA (PMID 39836092)
- [[sodium arsenite results in increased abundance of Arsenic] co-treated with [manganese chloride results in increased abundance of Manganese]] results in increased expression of GNL3L mRNA (PMID 39836092)
- [sodium arsenite results in increased abundance of Arsenic] which results in increased expression of GNL3L mRNA (PMID 39836092)
- [[sodium arsenite results in increased abundance of Arsenic] co-treated with [manganese chloride results in increased abundance of Manganese]] results in increased expression of GNPDA2 mRNA (PMID 39836092)
- [sodium arsenite results in increased abundance of Arsenic] which results in increased expression of GNPDA2 mRNA (PMID 39836092)
- [[sodium arsenite results in increased abundance of Arsenic] co-treated with [manganese chloride results in increased abundance of Manganese]] results in increased expression of GOLGA4 mRNA (PMID 39836092)
- [sodium arsenite results in increased abundance of Arsenic] which results in increased expression of GOLGA4 mRNA (PMID 39836092)
- [sodium arsenite results in increased abundance of Arsenic] which results in decreased expression of GOLGA6L3P mRNA (PMID 39836092)
- [sodium arsenite results in increased abundance of Arsenic] which results in decreased expression of GOLGA8B mRNA (PMID 39836092)
- [[sodium arsenite results in increased abundance of Arsenic] co-treated with [manganese chloride results in increased abundance of Manganese]] results in decreased expression of GOLGB1 mRNA (PMID 39836092)
- [sodium arsenite co-treated with Tretinoin] results in increased expression of GOLPH3L protein (PMID 39571964)
- [sodium arsenite results in increased abundance of Arsenic] which results in increased expression of GOLT1B mRNA (PMID 39836092)
- [sodium arsenite results in increased abundance of Arsenic] which results in decreased expression of GPAT4 mRNA (PMID 39836092)
- [sodium arsenite results in increased abundance of Arsenic] which results in increased expression of GPATCH1 mRNA (PMID 39836092)
- [sodium arsenite results in increased abundance of Arsenic] which results in increased expression of GPATCH2L mRNA (PMID 39836092)
- [[sodium arsenite results in increased abundance of Arsenic] co-treated with [manganese chloride results in increased abundance of Manganese]] results in increased expression of GPATCH4 mRNA (PMID 39836092)
- [sodium arsenite results in increased abundance of Arsenic] which results in increased expression of GPATCH4 mRNA (PMID 39836092)
- [[sodium arsenite results in increased abundance of Arsenic] co-treated with [manganese chloride results in increased abundance of Manganese]] results in increased expression of GPC1 mRNA (PMID 39836092)
- [sodium arsenite results in increased abundance of Arsenic] which results in increased expression of GPC1 mRNA (PMID 39836092)
- [sodium arsenite results in increased abundance of Arsenic] which results in increased expression of GPC6 mRNA (PMID 39836092)
- [[sodium arsenite results in increased abundance of Arsenic] co-treated with [manganese chloride results in increased abundance of Manganese]] results in decreased expression of GPCPD1 mRNA (PMID 39836092)
- [sodium arsenite results in increased abundance of Arsenic] which results in decreased expression of GPCPD1 mRNA (PMID 39836092)
- [[sodium arsenite results in increased abundance of Arsenic] co-treated with [manganese chloride results in increased abundance of Manganese]] results in decreased expression of GPHN mRNA (PMID 39836092)
- [sodium arsenite results in increased abundance of Arsenic] which results in decreased expression of GPKOW mRNA (PMID 39836092)
- [[sodium arsenite results in increased abundance of Arsenic] co-treated with [manganese chloride results in increased abundance of Manganese]] results in increased expression of GPN2 mRNA (PMID 39836092)
- [sodium arsenite results in increased abundance of Arsenic] which results in increased expression of GPN2 mRNA (PMID 39836092)
- [sodium arsenite results in increased abundance of Arsenic] which results in increased expression of GPN3 mRNA (PMID 39836092)
- [sodium arsenite co-treated with Tretinoin] results in increased expression of GPNMB protein (PMID 39571964)
- [sodium arsenite results in increased abundance of arsenite] which results in decreased expression of GPR141 mRNA (PMID 38630284)
- [sodium arsenite results in increased abundance of Arsenic] which results in decreased expression of GPR161 mRNA (PMID 39836092)
- [[sodium arsenite results in increased abundance of Arsenic] co-treated with [manganese chloride results in increased abundance of Manganese]] results in increased expression of GPR176 mRNA (PMID 39836092)
- [sodium arsenite results in increased abundance of Arsenic] which results in increased expression of GPR176 mRNA (PMID 39836092)
- [sodium arsenite results in increased abundance of Arsenic] which results in increased expression of GPR89A mRNA (PMID 39836092)
- [sodium arsenite results in increased abundance of Arsenic] which results in increased expression of GPR89B mRNA (PMID 39836092)
- [[sodium arsenite results in increased abundance of Arsenic] co-treated with [manganese chloride results in increased abundance of Manganese]] results in increased expression of GPRC5B mRNA (PMID 39836092)
- [sodium arsenite results in increased abundance of Arsenic] which results in decreased expression of GPS2 mRNA (PMID 39836092)
- benzyloxycarbonylleucyl-leucyl-leucine aldehyde inhibits the reaction [sodium arsenite results in decreased expression of GPX1 protein] (PMID 32301004)
- benzyloxycarbonylleucyl-leucyl-leucine aldehyde promotes the reaction [sodium arsenite results in decreased expression of GPX1 mRNA] (PMID 32301004)
- [PSMB5 protein affects the susceptibility to sodium arsenite] which results in decreased expression of GPX1 mRNA (PMID 32301004)
- [PSMB5 protein affects the susceptibility to sodium arsenite] which results in decreased expression of GPX1 protein (PMID 32301004)
- PSMB5 protein promotes the reaction [sodium arsenite results in decreased expression of GPX1 mRNA] (PMID 32301004)
- PSMB5 protein promotes the reaction [sodium arsenite results in decreased expression of GPX1 protein] (PMID 32301004)
- [sodium arsenite co-treated with benzyloxycarbonylleucyl-leucyl-leucine aldehyde] results in decreased expression of GPX1 mRNA (PMID 32301004)
- sodium arsenite inhibits the reaction [benzyloxycarbonylleucyl-leucyl-leucine aldehyde results in decreased expression of GPX1 protein] (PMID 32301004)
- sodium arsenite inhibits the reaction [benzyloxycarbonylleucyl-leucyl-leucine aldehyde results in increased expression of GPX1 mRNA] (PMID 32301004)
- [[sodium arsenite results in increased abundance of Arsenic] co-treated with [manganese chloride results in increased abundance of Manganese]] results in decreased expression of GPX1 mRNA (PMID 39836092)
- [sodium arsenite results in increased abundance of Arsenic] which results in decreased expression of GPX1 mRNA (PMID 39836092)
- [sodium arsenite results in increased abundance of arsenite] which results in increased expression of GPX2 mRNA (PMID 32076005)
- Acetylcysteine inhibits the reaction [sodium arsenite results in decreased expression of GPX4 mRNA] (PMID 12208374)
- ferrostatin-1 inhibits the reaction [sodium arsenite results in decreased expression of GPX4 protein] (PMID 32593899, 39414034)
- ferrostatin-1 inhibits the reaction [[sodium arsenite results in increased abundance of Arsenic] which results in decreased expression of GPX4 protein] (PMID 37879473)
- GPX4 results in decreased susceptibility to sodium arsenite (PMID 12208374)
- MFN2 protein affects the reaction [sodium arsenite results in decreased expression of GPX4 protein] (PMID 32593899)
- Rosiglitazone inhibits the reaction [sodium arsenite results in decreased expression of GPX4 protein] (PMID 32593899)
- salvianolic acid A inhibits the reaction [[sodium arsenite results in increased abundance of Arsenic] which results in decreased expression of GPX4 protein] (PMID 37879473)
- sodium arsenite results in decreased expression of and results in decreased activity of GPX4 protein (PMID 12208374)
- [[sodium arsenite results in increased abundance of Arsenic] co-treated with [manganese chloride results in increased abundance of Manganese]] results in decreased expression of GPX4 mRNA (PMID 39836092)
- [sodium arsenite results in increased abundance of Arsenic] which results in decreased expression of GPX4 mRNA (PMID 39836092)
- [sodium arsenite results in increased abundance of Arsenic] which results in decreased expression of GPX4 protein (PMID 37879473)
- [[sodium arsenite results in increased abundance of Arsenic] co-treated with [manganese chloride results in increased abundance of Manganese]] results in increased expression of GPX8 mRNA (PMID 39836092)
- [sodium arsenite results in increased abundance of Arsenic] which results in increased expression of GPX8 mRNA (PMID 39836092)
- [[sodium arsenite results in increased abundance of Arsenic] co-treated with [manganese chloride results in increased abundance of Manganese]] results in decreased expression of GRAMD1C mRNA (PMID 39836092)
- [sodium arsenite results in increased abundance of Arsenic] which results in decreased expression of GRAMD2B mRNA (PMID 39836092)
- [sodium arsenite co-treated with lead acetate] results in decreased expression of GRB10 protein (PMID 38072110)
- sodium arsenite inhibits the reaction [Estradiol results in increased expression of GREB1 mRNA] (PMID 17283378)
- [[sodium arsenite results in increased abundance of Arsenic] co-treated with [manganese chloride results in increased abundance of Manganese]] results in increased expression of GREM1 mRNA (PMID 39836092)
- [sodium arsenite results in increased abundance of Arsenic] which results in increased expression of GREM1 mRNA (PMID 39836092)
- [sodium arsenite results in increased abundance of arsenite] which results in decreased expression of GRHL1 mRNA (PMID 32076005)
- [[sodium arsenite results in increased abundance of Arsenic] co-treated with [manganese chloride results in increased abundance of Manganese]] results in decreased expression of GRHPR mRNA (PMID 39836092)
- [sodium arsenite results in increased abundance of Arsenic] which results in decreased expression of GRHPR mRNA (PMID 39836092)
- [[sodium arsenite results in increased abundance of Arsenic] co-treated with [manganese chloride results in increased abundance of Manganese]] results in increased expression of GRINA mRNA (PMID 39836092)
- [sodium arsenite results in increased abundance of Arsenic] which results in increased expression of GRINA mRNA (PMID 39836092)
- [[sodium arsenite results in increased abundance of Arsenic] co-treated with [manganese chloride results in increased abundance of Manganese]] results in increased expression of GRIPAP1 mRNA (PMID 39836092)
- [sodium arsenite results in increased abundance of Arsenic] which results in increased expression of GRIPAP1 mRNA (PMID 39836092)
- [[sodium arsenite results in increased abundance of Arsenic] co-treated with [manganese chloride results in increased abundance of Manganese]] results in increased expression of GRK6 mRNA (PMID 39836092)
- [[sodium arsenite results in increased abundance of Arsenic] co-treated with [manganese chloride results in increased abundance of Manganese]] results in increased expression of GRPEL1 mRNA (PMID 39836092)
- [sodium arsenite results in increased abundance of Arsenic] which results in increased expression of GRPEL1 mRNA (PMID 39836092)
- [[sodium arsenite results in increased abundance of Arsenic] co-treated with [manganese chloride results in increased abundance of Manganese]] results in increased expression of GRWD1 mRNA (PMID 39836092)
- [sodium arsenite results in increased abundance of Arsenic] which results in increased expression of GRWD1 mRNA (PMID 39836092)
- benzyloxycarbonylleucyl-leucyl-leucine aldehyde promotes the reaction [[lipopolysaccharide, Escherichia coli O111 B4 co-treated with sodium arsenite] results in increased expression of and results in increased cleavage of GSDMD protein] (PMID 34920032)
- benzyloxycarbonylleucyl-leucyl-leucine aldehyde promotes the reaction [[lipopolysaccharide, Escherichia coli O111 B4 co-treated with sodium arsenite] results in increased expression of GSDMD protein] (PMID 34920032)
- Chloroquine promotes the reaction [[lipopolysaccharide, Escherichia coli O111 B4 co-treated with sodium arsenite] results in increased expression of and results in increased cleavage of GSDMD protein] (PMID 34920032)
- GSDMD protein affects the reaction [[lipopolysaccharide, Escherichia coli O111 B4 co-treated with INS protein co-treated with sodium arsenite] results in decreased phosphorylation of GSK3B protein] (PMID 34920032)
- GSDMD protein affects the reaction [[lipopolysaccharide, Escherichia coli O111 B4 co-treated with INS protein co-treated with sodium arsenite] results in increased expression of IL18 protein] (PMID 34920032)
- GSDMD protein affects the reaction [[lipopolysaccharide, Escherichia coli O111 B4 co-treated with INS protein co-treated with sodium arsenite] results in increased expression of IL1B protein] (PMID 34920032)
- [lipopolysaccharide, Escherichia coli O111 B4 co-treated with INS protein co-treated with sodium arsenite] results in increased expression of and results in increased cleavage of GSDMD protein (PMID 34920032)
- [lipopolysaccharide, Escherichia coli O111 B4 co-treated with sodium arsenite] results in increased expression of and results in decreased ubiquitination of GSDMD protein (PMID 34920032)
- MIR150 promotes the reaction [sodium arsenite results in increased expression of and results in increased cleavage of GSDMD protein] (PMID 38689138)
- MIR150 promotes the reaction [sodium arsenite results in increased expression of GSDMD mRNA] (PMID 38689138)
- MIR425 inhibits the reaction [[sodium arsenite results in increased abundance of Arsenic] which results in increased cleavage of GSDMD protein] (PMID 38056122)
- SOCS1 protein inhibits the reaction [sodium arsenite results in increased expression of and results in increased cleavage of GSDMD protein] (PMID 38689138)
- SOCS1 protein inhibits the reaction [sodium arsenite results in increased expression of GSDMD mRNA] (PMID 38689138)
- sodium arsenite promotes the reaction [GSDMD protein binds to SQSTM1 protein] (PMID 34920032)
- [sodium arsenite results in increased abundance of Arsenic] which results in increased cleavage of GSDMD protein (PMID 38056122)
- [sodium arsenite results in increased abundance of Arsenic] which results in increased expression of GSDMD protein (PMID 38056122)
- sodium arsenite results in increased expression of and results in increased cleavage of GSDMD protein (PMID 38689138)
- Lithium promotes the reaction [sodium arsenite results in increased phosphorylation of GSK3A protein] (PMID 17849503)
- [[sodium arsenite results in increased abundance of Arsenic] co-treated with [manganese chloride results in increased abundance of Manganese]] results in increased expression of GSK3A mRNA (PMID 39836092)
- [sodium arsenite results in increased abundance of Arsenic] which results in increased expression of GSK3A mRNA (PMID 39836092)
- 2-(4-morpholinyl)-8-phenyl-4H-1-benzopyran-4-one inhibits the reaction [[sodium arsenite results in increased abundance of Arsenic] which results in increased phosphorylation of GSK3B protein] (PMID 39818140)
- 2-(4-morpholinyl)-8-phenyl-4H-1-benzopyran-4-one inhibits the reaction [sodium arsenite results in increased phosphorylation of GSK3B protein] (PMID 37853848)
- 3-methyladenine inhibits the reaction [sodium arsenite results in increased phosphorylation of GSK3B protein] (PMID 38734222)
- dorsomorphin inhibits the reaction [sodium arsenite results in increased phosphorylation of GSK3B protein] (PMID 38734222)
- [Ethanol co-treated with sodium arsenite] results in increased phosphorylation of GSK3B protein (PMID 26220687)
- IGF1 protein promotes the reaction [sodium arsenite results in increased phosphorylation of GSK3B protein] (PMID 37853848)
- [lipopolysaccharide, Escherichia coli O111 B4 co-treated with INS protein co-treated with sodium arsenite] results in decreased phosphorylation of GSK3B protein (PMID 34920032)
- Lithium promotes the reaction [sodium arsenite results in increased phosphorylation of GSK3B protein] (PMID 17849503)
- (R)-N-(furan-2-ylmethyl)-2-(2-methoxyphenyl)-2-(2-oxo-1,2-dihydroquinoline-6-sulfonamido)-N-(thiophen-2-ylmethyl)acetamide inhibits the reaction [sodium arsenite results in increased phosphorylation of GSK3B protein] (PMID 38734222)
- sodium arsenite inhibits the reaction [INS protein results in increased phosphorylation of GSK3B protein] (PMID 29526746)
- sodium arsenite promotes the reaction [IGF1 protein results in increased phosphorylation of GSK3B protein] (PMID 37853848)
- sodium arsenite promotes the reaction [IRS1 protein binds to GSK3B protein] (PMID 29526746)
- [sodium arsenite results in increased abundance of Arsenic] which results in decreased expression of GSK3B mRNA (PMID 39836092)
- [sodium arsenite results in increased abundance of Arsenic] which results in increased phosphorylation of GSK3B protein (PMID 39818140)
- sodium arsenite results in increased expression of and results in increased phosphorylation of GSK3B protein (PMID 37853848)
- sodium arsenite results in increased phosphorylation of and results in increased activity of GSK3B protein (PMID 12614848)
- Wortmannin inhibits the reaction [sodium arsenite results in increased phosphorylation of and results in increased activity of GSK3B protein] (PMID 12614848)
- [[sodium arsenite results in increased abundance of Arsenic] co-treated with [manganese chloride results in increased abundance of Manganese]] results in decreased expression of GSN mRNA (PMID 39836092)
- [sodium arsenite results in increased abundance of Arsenic] which results in decreased expression of GSN mRNA (PMID 39836092)
- 2-tert-butylhydroquinone inhibits the reaction [sodium arsenite results in decreased activity of GSR protein] (PMID 24970285)
- protocatechualdehyde inhibits the reaction [sodium arsenite results in decreased activity of GSR protein] (PMID 29732668)
- sodium arsenite inhibits the reaction [GSR protein binds to Ribonucleotides] (PMID 30528433)
- [[sodium arsenite results in increased abundance of Arsenic] co-treated with [manganese chloride results in increased abundance of Manganese]] results in increased expression of GSR mRNA (PMID 39836092)
- [sodium arsenite results in increased abundance of Arsenic] which results in increased expression of GSR mRNA (PMID 33434570, 39836092)
- [sodium arsenite results in increased abundance of Arsenic] which results in increased expression of GSR protein (PMID 33434570)
- [[sodium arsenite results in increased abundance of Arsenic] co-treated with [manganese chloride results in increased abundance of Manganese]] results in increased expression of GSTA4 mRNA (PMID 39836092)
- [sodium arsenite results in increased abundance of Arsenic] which results in decreased expression of GSTK1 mRNA (PMID 39836092)
- GSTM1 gene polymorphism affects the susceptibility to sodium arsenite (PMID 25395496)
- [sodium arsenite results in increased abundance of Arsenic] which results in increased expression of GSTM3 mRNA (PMID 39836092)
- [sodium arsenite affects the acetylation of H3-4 protein] which affects the methylation of GSTM4 promoter (PMID 18448484)
- [sodium arsenite results in increased abundance of Arsenic] which results in increased expression of GSTO1 mRNA (PMID 33434570)
- [sodium arsenite results in increased abundance of Arsenic] which results in increased expression of GSTO2 mRNA (PMID 33434570)
- Ascorbic Acid inhibits the reaction [sodium arsenite results in decreased expression of GSTP1 protein] (PMID 33388378)
- Ascorbic Acid inhibits the reaction [sodium arsenite results in increased methylation of GSTP1 promoter] (PMID 33388378)
- GSTP1 protein results in decreased susceptibility to sodium arsenite (PMID 18328521)
- TET1 protein inhibits the reaction [sodium arsenite results in decreased expression of GSTP1 protein] (PMID 33388378)
- TET1 protein inhibits the reaction [sodium arsenite results in increased methylation of GSTP1 promoter] (PMID 33388378)
- TET2 protein inhibits the reaction [sodium arsenite results in decreased expression of GSTP1 protein] (PMID 33388378)
- TET2 protein inhibits the reaction [sodium arsenite results in increased methylation of GSTP1 promoter] (PMID 33388378)
- [[sodium arsenite results in increased abundance of Arsenic] co-treated with [manganese chloride results in increased abundance of Manganese]] results in increased expression of GTF2B mRNA (PMID 39836092)
- [sodium arsenite results in increased abundance of Arsenic] which results in increased expression of GTF2B mRNA (PMID 39836092)
- [[sodium arsenite results in increased abundance of Arsenic] co-treated with [manganese chloride results in increased abundance of Manganese]] results in increased expression of GTF2E1 mRNA (PMID 39836092)
- [sodium arsenite results in increased abundance of Arsenic] which results in increased expression of GTF2E1 mRNA (PMID 39836092)
- [sodium arsenite results in increased abundance of Arsenic] which results in increased expression of GTF2H3 mRNA (PMID 39836092)
- [sodium arsenite results in increased abundance of Arsenic] which results in decreased expression of GTF2H4 mRNA (PMID 39836092)
- [[sodium arsenite results in increased abundance of Arsenic] co-treated with [manganese chloride results in increased abundance of Manganese]] results in decreased expression of GTF2IRD1 mRNA (PMID 39836092)
- [sodium arsenite results in increased abundance of Arsenic] which results in decreased expression of GTF2IRD1 mRNA (PMID 39836092)
- [sodium arsenite co-treated with Tretinoin] results in decreased expression of GTF3C2 protein (PMID 39571964)
- [sodium arsenite results in increased abundance of Arsenic] which results in decreased expression of GTF3C2 mRNA (PMID 39836092)
- [[sodium arsenite results in increased abundance of Arsenic] co-treated with [manganese chloride results in increased abundance of Manganese]] results in increased expression of GTF3C3 mRNA (PMID 39836092)
- [sodium arsenite results in increased abundance of Arsenic] which results in increased expression of GTF3C3 mRNA (PMID 39836092)
- [sodium arsenite co-treated with lead acetate] results in decreased expression of GTF3C5 protein (PMID 38072110)
- [sodium arsenite results in increased abundance of Arsenic] which results in decreased expression of GTF3C5 mRNA (PMID 39836092)
- [[sodium arsenite results in increased abundance of Arsenic] co-treated with [manganese chloride results in increased abundance of Manganese]] results in increased expression of GTF3C6 mRNA (PMID 39836092)
- [sodium arsenite results in increased abundance of Arsenic] which results in increased expression of GTF3C6 mRNA (PMID 39836092)
- [sodium arsenite co-treated with Tretinoin] results in decreased expression of GTPBP10 protein (PMID 39571964)
- [[sodium arsenite results in increased abundance of Arsenic] co-treated with [manganese chloride results in increased abundance of Manganese]] results in increased expression of GTPBP4 mRNA (PMID 39836092)
- [sodium arsenite results in increased abundance of Arsenic] which results in increased expression of GTPBP4 mRNA (PMID 39836092)
- [[sodium arsenite results in increased abundance of Arsenic] co-treated with [manganese chloride results in increased abundance of Manganese]] results in decreased expression of GTSE1 mRNA (PMID 39836092)
- [sodium arsenite results in increased abundance of Arsenic] which results in decreased expression of GTSE1 mRNA (PMID 39836092)
- [sodium arsenite results in increased abundance of Arsenic] which results in increased expression of GUK1 mRNA (PMID 39836092)
- [[sodium arsenite results in increased abundance of Arsenic] co-treated with [manganese chloride results in increased abundance of Manganese]] results in decreased expression of GULP1 mRNA (PMID 39836092)
- [sodium arsenite results in increased abundance of Arsenic] which results in decreased expression of GULP1 mRNA (PMID 39836092)
